Curated chemical-gene interactions, Comparative Toxicogenomics Database
Organism: Oreochromis mossambicus

Interactions in context:
- the compound inhibits the reaction [benthiocarb results in decreased activity of ACHE protein] (PMID 2743920)

Compound: Testosterone (MeSH D013739)
